Data on one enzyme class from the literature (BRENDA)
Reaction: succinate semialdehyde + CoA + NADP+ = succinyl-CoA + NADPH + H+
Reaction and mechanism in Clostridium kluyveri: succinate semialdehyde + CoA + NADP+ = succinyl-CoA + NADPH + H+ (ping-pong mechanism) [Sohling 1993]
Substrates and products in Clostridium kluyveri: caproaldehyde + coenzyme A + NADP+ <=> n-hexanoyl-CoA + NADPH + H+ (at 8.6% of the rate with succinate-semialdehyde) [Sohling 1993]; glutaryl-CoA + NADPH + H+ <=> ? + coenzyme A + NADP+ (at 6.7% of the rate with succinyl-coA) [Sohling 1993]; glycolaldehyde + coenzyme A + NADP+ <=> ? + NADPH + H+ (at 9.1% of the rate with succinate-semialdehyde) [Sohling 1993]; n-butyraldehyde + coenzyme A + NADP+ <=> n-butyryl-CoA + NADPH + H+ (at 1% of the rate with succinate-semialdehyde) [Sohling 1993]; n-hexanoyl-CoA + NADPH + H+ <=> caproaldehyde + coenzyme A + NADP+ (at 8.1% of the rate with succinyl-coA) [Sohling 1993]; palmitoyl-CoA + NADPH + H+ <=> ? + coenzyme A + NADP+ (at 15.1% of the rate with succinyl-coA) [Sohling 1993]; succinate-semialdehyde + coenzyme A + NADP+ <=> succinyl-CoA + NADPH + H+ [Sohling 1993]; succinyl-CoA + NADPH + H+ <=> succinate-semialdehyde + coenzyme A + NADP+ [Sohling 1993]; valeraldehyde + coenzyme A + NADP+ <=> n-valeryl-CoA + NADPH + H+ (at 6.0% of the rate with succinate-semialdehyde) [Sohling 1993]
KM in Clostridium kluyveri: 2.7 mM for Succinate-semialdehyde (pH 8.5, 30°C) [Sohling 1993]; 2.9 mM for coenzyme A (pH 8.5, 30°C) [Sohling 1993]; 3.2 mM for succinyl-CoA (pH 7.0, 30°C) [Sohling 1993]; 4 mM for NADP+ (pH 8.5, 30°C) [Sohling 1993]; 4.3 mM for NADPH (pH 7.0, 30°C) [Sohling 1993]
Specific activity in Clostridium kluyveri: 41.4 µmol/min/mg (pH 7.0, 30°C) [Sohling 1993]
Subunits in Clostridium kluyveri: dimer (2 * 55000, SDS-PAGE) [Sohling 1993]
Molecular weight in Clostridium kluyveri: 55000 Da (2 * 55000, SDS-PAGE) [Sohling 1993]; 115000 Da (sucrose gradient centrifugation) [Sohling 1993]
pH optimum in Clostridium kluyveri: 7 (reduction of succinyl-CoA) [Sohling 1993]; 8.5 (oxidation of succinate-semialdehyde) [Sohling 1993]
Stability in Clostridium kluyveri: enzyme is air-sensitive. Exposure to air at room temperature or 4°C results in a complete inactivation within 6 h or 24 h, respectively [Sohling 1993]
Function in Pyrobaculum neutrophilum: physiological function the enzyme is involved in autotrophic CO2 fixation [Ramos-Vera 2010]
Expression in Pyrobaculum neutrophilum: approximately 10fold downregulated in presence of acetate, 4-hydroxybutyrate, succinate or pyruvate (down-regulated) [Ramos-Vera 2010]
Source tissue in Pyrobaculum neutrophilum: culture condition:4-hydroxybutyrate-grown cell [Ramos-Vera 2010]; culture condition:acetate-grown cell [Ramos-Vera 2010]; culture condition:autotrophically-grown cell [Ramos-Vera 2010]; culture condition:pyruvate-grown cell [Ramos-Vera 2010]; culture condition:succinate-grown cell [Ramos-Vera 2010]
Temperature optimum in Pyrobaculum neutrophilum: 65 assay at [Ramos-Vera 2010]
Cloning in Pyrobaculum neutrophilum: expression in Escherichia coli [Ramos-Vera 2010]

Function in Metallosphaera sedula: metabolism (the enzyme participates in the 3-hydroxypropionate/4-hydroxybutyrate cycle, an autotrophic CO2 fixation pathway found in some thermoacidophilic archaea) [Kockelkorn 2009]
Expression in Metallosphaera sedula: up-regulated (extracts of autotrophically grown cells exhibit an NADPH-dependent succinyl-CoA reductase activity of 200 nM/min*mg of soluble protein, whereas extracts of heterotrophically grown cells exhibit an activity of 10 nM/min*mg of protein) [Kockelkorn 2009]

Enzyme: EC 1.2.1.76: succinate-semialdehyde dehydrogenase (acylating).
Class: Oxidoreductases > Acting on the aldehyde or oxo group of donors > With NAD+ or NADP+ as acceptor
Synonyms: Tneu_0421
KEGG pathways: Butanoate metabolism; Microbial metabolism in diverse environments
MetaCyc pathways: 3-hydroxypropanoate/4-hydroxybutanate cycle; crotonyl-CoA/ethylmalonyl-CoA/hydroxybutyryl-CoA cycle (engineered); pyruvate fermentation to butanol I; pyruvate fermentation to butanol II (engineered); pyruvate fermentation to hexanol (engineered); succinate fermentation to butanoate
BRENDA pathways: CO2 fixation in Crenarchaeota
Protein in Clostridium kluyveri: studied in [Sohling 1993]
Protein in Pyrobaculum neutrophilum: Tneu_0421 (B1YBY5) [Ramos-Vera 2010]
Names used in Pyrobaculum neutrophilum: Tneu_0421 locus name [Ramos-Vera 2010]
Protein in Pyrobaculum neutrophilum DSM 2338: Tneu_0421 (B1YBY5) [Ramos-Vera 2010]

References:
[Sohling 1993] Sohling, B.; Gottschalk, G. Purification and characterization of a coenzyme-A-dependent succinate-semialdehyde dehydrogenase from Clostridium kluyveri (1993), Eur. J. Biochem., 212, 121-127.
[Kockelkorn 2009] Kockelkorn, D.; Fuchs, G. Malonic semialdehyde reductase, succinic semialdehyde reductase, and succinyl-coenzyme A reductase from Metallosphaera sedula: Enzymes of the autotrophic 3-hydroxypropionate/4-hydroxybutyrate cycle in Sulfolobales (2009), J. Bacteriol., 191, 6352-6362.
[Ramos-Vera 2010] Ramos-Vera, W.H.; Labonte, V.; Weiss, M.; Pauly, J.; Fuchs, G. Regulation of autotrophic CO2 fixation in the archaeon Thermoproteus neutrophilus (2010), J. Bacteriol., 192, 5329-5340.